The DUF389/PF04087 (DUF389) Family (TC 9.B.145)
===============================================

Transporter Classification Database family. Class 9: Incompletely Characterized Transport Systems; subclass 9.B: Putative transport proteins.

Members of the DUF389 family are found ubilquitously in all three domains of life. These proteins vary in size from less than 300 aas to more than 500 aas. They usually exhibit 6 or 7 putative TMSs. Their functions are not known.